Pathway figure: Protein Prenylation and Synaptic Plasticity: Implications for Alzheimer’s Disease
Paper: Protein Prenylation and Synaptic Plasticity: Implications for Alzheimer’s Disease. David A. Hottman, et al. Mol Neurobiol. ;50(1):177-185. PMC4082763, Fig. 1
Text mining of the figure suggests these Homo sapiens genes: KLHL27, RHO, GGT1

Caption: HMG-CoA reductase is a rate-limiting enzyme in the mevalonate pathway. Statins inhibit the activity of HMG-CoA reductase and limit the production of isoprenoid intermediates and cholesterol. Farnesyl pyrophosphate (FPP) and geranylgeranyl pyrophosphate (GGPP) serve as lipid donors for protein prenylation. Farnesyl transferase inhibitors (FTIs) and geranylgeranyl transferase-1 inhibitors (GGTIs) block protein farnesylation and geranylgeranylation, respectively (see text for details). PP, pyrophosphate; FPPS, farnesyl PP synthase; GGPPS, geranylgeranyl PP synthase; SS, squalene synthase; FT, farnesyl transferase; GGT-1, geranylgeranyl transferase-1; GGT-2, geranylgeranyl transferase-2 (a.k.a., RabGGT).
